Protein: sst2
Species: Schizosaccharomyces pombe
Database: Gene Ontology annotations (PomBase)
Regulator gene: SPAC19B12.10, AMSH-like ubiquitin-specific protease

Targets (242):
- gls2 (SPAC1002.03c), glucan 1,3-alpha-glucosidase Gls2: target of metal-dependent deubiquitinase activity, high-throughput mutant phenotype, PMID 26412298
- cts1 (SPAC10F6.03c), CTP synthase Cts1: target of metal-dependent deubiquitinase activity, high-throughput mutant phenotype, PMID 26412298
- caa1 (SPAC10F6.13c), aspartate aminotransferase: target of metal-dependent deubiquitinase activity, high-throughput mutant phenotype, PMID 26412298
- pub1 (SPAC11G7.02), HECT-type ubiquitin-protein ligase E3 Pub1: target of metal-dependent deubiquitinase activity, high-throughput mutant phenotype, PMID 26412298
- miy1 (SPAC12G12.11c), cysteine-type deubiquitinase Miy1: target of metal-dependent deubiquitinase activity, high-throughput mutant phenotype, PMID 26412298
- rps101 (SPAC13G6.02c), 40S ribosomal protein eS1: target of metal-dependent deubiquitinase activity, high-throughput mutant phenotype, PMID 26412298
- crb3 (SPAC13G7.08c), rixosome complex WD repeat subunit Crb3: target of metal-dependent deubiquitinase activity, high-throughput mutant phenotype, PMID 26412298
- atp1 (SPAC14C4.14), F1F0 ATP synthase subunit alpha: target of metal-dependent deubiquitinase activity, high-throughput mutant phenotype, PMID 26412298
- bud6 (SPAC15A10.16), actin-interacting protein 3: target of metal-dependent deubiquitinase activity, high-throughput mutant phenotype, PMID 26412298
- vph1 (SPAC16E8.07c), V-type ATPase V0 subunit a: target of metal-dependent deubiquitinase activity, high-throughput mutant phenotype, PMID 26412298
- ucp7 (SPAC17A5.12), UBA/TPR/DNAJ domain protein Ucp7: target of metal-dependent deubiquitinase activity, high-throughput mutant phenotype, PMID 26412298
- sec62 (SPAC17G6.09), translocation subcomplex subunit Sec62: target of metal-dependent deubiquitinase activity, high-throughput mutant phenotype, PMID 26412298
- imt3 (SPAC17G8.11c), mannosyltransferase Imt3: target of metal-dependent deubiquitinase activity, high-throughput mutant phenotype, PMID 26412298
- pro2 (SPAC17H9.13c), glutamate 5-kinase: target of metal-dependent deubiquitinase activity, high-throughput mutant phenotype, PMID 26412298
- otu2 (SPAC1952.03), OUT family ubiquitin-specific cysteine protease Otu2: target of metal-dependent deubiquitinase activity, high-throughput mutant phenotype, PMID 26412298
- erg5 (SPAC19A8.04), C-22 sterol desaturase Erg5: target of metal-dependent deubiquitinase activity, high-throughput mutant phenotype, PMID 26412298
- sst4 (SPAC19A8.05c), ESCRT 0 complex subunit sst4: target of metal-dependent deubiquitinase activity, high-throughput mutant phenotype, PMID 26412298
- bgs3 (SPAC19B12.03), cell wall 1,3-beta-glucan synthase catalytic subunit Bgs3: target of metal-dependent deubiquitinase activity, high-throughput mutant phenotype, PMID 26412298
- ptr1 (SPAC19D5.04), E3 ubiquitin-protein ligase: target of metal-dependent deubiquitinase activity, high-throughput mutant phenotype, PMID 26412298
- mce1 (SPAC19G12.05), citrate transporter: target of metal-dependent deubiquitinase activity, high-throughput mutant phenotype, PMID 26412298
- cpy1 (SPAC19G12.10c), vacuolar carboxypeptidase Y: target of metal-dependent deubiquitinase activity, high-throughput mutant phenotype, PMID 26412298
- tpp1 (SPAC19G12.15c), trehalose-6-phosphate phosphatase Tpp1: target of metal-dependent deubiquitinase activity, high-throughput mutant phenotype, PMID 26412298
- vht1 (SPAC1B3.16c), plasma membrane vitamin H transmembrane transporter Vht1: target of metal-dependent deubiquitinase activity, high-throughput mutant phenotype, PMID 26412298
- pkd2 (SPAC1F7.03), plasma membrane TRP-like calcium ion channel Pkd2: target of metal-dependent deubiquitinase activity, high-throughput mutant phenotype, PMID 26412298
- fio1 (SPAC1F7.08), Fe transporter/Cu oxidase Fio1: target of metal-dependent deubiquitinase activity, high-throughput mutant phenotype, PMID 26412298
- yip5 (SPAC227.06), Rab GTPase-binding protein: target of metal-dependent deubiquitinase activity, high-throughput mutant phenotype, PMID 26412298
- reg1 (SPAC227.15), protein phosphatase regulatory subunit Reg1: target of metal-dependent deubiquitinase activity, high-throughput mutant phenotype, PMID 26412298
- lys3 (SPAC227.18), saccharopine dehydrogenase Lys3: target of metal-dependent deubiquitinase activity, high-throughput mutant phenotype, PMID 26412298
- SPOM_SPAC22F8.05 (SPAC22F8.05), alpha,alpha-trehalose-phosphate synthase: target of metal-dependent deubiquitinase activity, high-throughput mutant phenotype, PMID 26412298
- sec24 (SPAC22F8.08), coincidence detector Sec24/Sfb2 subunit: target of metal-dependent deubiquitinase activity, high-throughput mutant phenotype, PMID 26412298
- ura1 (SPAC22G7.06c), bifunctional carbamoyl-phosphate synthase/aspartate carbamoyltransferase Ura1: target of metal-dependent deubiquitinase activity, high-throughput mutant phenotype, PMID 26412298
- ppk8 (SPAC22G7.08), serine/threonine protein kinase Ppk8: target of metal-dependent deubiquitinase activity, high-throughput mutant phenotype, PMID 26412298
- rps102 (SPAC22H12.04c), 40S ribosomal protein eS1: target of metal-dependent deubiquitinase activity, high-throughput mutant phenotype, PMID 26412298
- pho842 (SPAC23D3.12), inorganic phosphate transporter: target of metal-dependent deubiquitinase activity, high-throughput mutant phenotype, PMID 26412298
- rpb2 (SPAC23G3.01), DNA-directed RNA polymerase II subunit Rpb2: target of metal-dependent deubiquitinase activity, high-throughput mutant phenotype, PMID 26412298
- htr12 (SPAC23G3.12c), serine protease: target of metal-dependent deubiquitinase activity, high-throughput mutant phenotype, PMID 26412298
- alp13 (SPAC23H4.12), Clr6 histone deacetylase complex, chromodomain subunit Alp13/Eaf3: target of metal-dependent deubiquitinase activity, high-throughput mutant phenotype, PMID 26412298
- sty1 (SPAC24B11.06c), mitogen-activated protein kinase Sty1: target of metal-dependent deubiquitinase activity, high-throughput mutant phenotype, PMID 26412298
- dnf2 (SPAC24B11.12c), phospholipid-transporting ATPase: target of metal-dependent deubiquitinase activity, high-throughput mutant phenotype, PMID 26412298
- aco1 (SPAC24C9.06c), aconitate hydratase: target of metal-dependent deubiquitinase activity, high-throughput mutant phenotype, PMID 26412298
- cps1 (SPAC24C9.08), carboxypeptidase: target of metal-dependent deubiquitinase activity, high-throughput mutant phenotype, PMID 26412298
- fft3 (SPAC25A8.01c), protein Fft3: target of metal-dependent deubiquitinase activity, high-throughput mutant phenotype, PMID 26412298
- zip1 (SPAC25G10.03), DNA-binding transcription factor Zip1: target of metal-dependent deubiquitinase activity, high-throughput mutant phenotype, PMID 26412298
- chc1 (SPAC26A3.05), clathrin heavy chain Chc1: target of metal-dependent deubiquitinase activity, high-throughput mutant phenotype, PMID 26412298
- dsk2 (SPAC26A3.16), ubiquitin domain-containing protein Dsk2: target of metal-dependent deubiquitinase activity, high-throughput mutant phenotype, PMID 26412298
- pda1 (SPAC26F1.03), pyruvate dehydrogenase e1 component alpha subunit Pda1: target of metal-dependent deubiquitinase activity, high-throughput mutant phenotype, PMID 26412298
- SPOM_SPAC26H5.09C (SPAC26H5.09c), gfo/idh/mocA family oxidoreductase: target of metal-dependent deubiquitinase activity, high-throughput mutant phenotype, PMID 26412298
- tpr1 (SPAC27D7.14c), RNA polymerase II-associated Paf1 complex subunit Tpr1: target of metal-dependent deubiquitinase activity, high-throughput mutant phenotype, PMID 26412298
- cbf5 (SPAC29A4.04c), pseudouridylate synthase Cbf5: target of metal-dependent deubiquitinase activity, high-throughput mutant phenotype, PMID 26412298
- cao1 (SPAC2E1P3.04), Cu(2+) amine oxidase Cao1: target of metal-dependent deubiquitinase activity, high-throughput mutant phenotype, PMID 26412298
- rpa49 (SPAC2F3.03c), DNA-directed RNA polymerase I complex subunit Rpa49: target of metal-dependent deubiquitinase activity, high-throughput mutant phenotype, PMID 26412298
- kap104 (SPAC2F3.06c), karyopherin/importin beta family nuclear import signal receptor Kap104: target of metal-dependent deubiquitinase activity, high-throughput mutant phenotype, PMID 26412298
- ptc3 (SPAC2G11.07c), protein phosphatase PP2C catalytic subunit Ptc3: target of metal-dependent deubiquitinase activity, high-throughput mutant phenotype, PMID 26412298
- abc4 (SPAC30.04c), vacuolar phytochelatin and glutathione S-conjugate ABC family transmembrane transporter Abc4: target of metal-dependent deubiquitinase activity, high-throughput mutant phenotype, PMID 26412298
- rod1 (SPAC31A2.12), arrestin/PY protein 1: target of metal-dependent deubiquitinase activity, high-throughput mutant phenotype, PMID 26412298
- tps1 (SPAC328.03), alpha,alpha-trehalose-phosphate synthase (UDP-forming): target of metal-dependent deubiquitinase activity, high-throughput mutant phenotype, PMID 26412298
- bsd1 (SPAC328.07c), heavy metal ion homeostasis protein: target of metal-dependent deubiquitinase activity, high-throughput mutant phenotype, PMID 26412298
- dpe1 (SPAC3A11.10c), dipeptidyl peptidase: target of metal-dependent deubiquitinase activity, high-throughput mutant phenotype, PMID 26412298
- tip1 (SPAC3C7.12), CLIP170 family protein Tip1: target of metal-dependent deubiquitinase activity, high-throughput mutant phenotype, PMID 26412298
- obr1 (SPAC3C7.14c), NAD(P)H dehydrogenase (quinone): target of metal-dependent deubiquitinase activity, high-throughput mutant phenotype, PMID 26412298
- gsa1 (SPAC3F10.04), glutathione synthetase large and small subunit Gsa1: target of metal-dependent deubiquitinase activity, high-throughput mutant phenotype, PMID 26412298
- abc2 (SPAC3F10.11c), ATP-binding cassette glutathione S-conjugate transporter Abc2: target of metal-dependent deubiquitinase activity, high-throughput mutant phenotype, PMID 26412298
- SPOM_SPAC3F10.16C (SPAC3F10.16c), HSR1-like GTP-binding protein: target of metal-dependent deubiquitinase activity, high-throughput mutant phenotype, PMID 26412298
- spa2 (SPAC3G9.05), GTPase-activating protein: target of metal-dependent deubiquitinase activity, high-throughput mutant phenotype, PMID 26412298
- pdc201 (SPAC3G9.11c), pyruvate decarboxylase: target of metal-dependent deubiquitinase activity, high-throughput mutant phenotype, PMID 26412298
- ste24 (SPAC3H1.05), zinc metalloprotease Ste24: target of metal-dependent deubiquitinase activity, high-throughput mutant phenotype, PMID 26412298
- aur1 (SPAC3H8.06), inositol phosphorylceramide synthase Aur1: target of metal-dependent deubiquitinase activity, high-throughput mutant phenotype, PMID 26412298
- SPOM_SPAC4C5.03 (SPAC4C5.03), multispanning membrane protein, CTNS/PQ domain protein: target of metal-dependent deubiquitinase activity, high-throughput mutant phenotype, PMID 26412298
- pgc1 (SPAC4D7.02c), glycerophosphoryl diester phosphodiesterase: target of metal-dependent deubiquitinase activity, high-throughput mutant phenotype, PMID 26412298
- grx1 (SPAC4F10.20), glutaredoxin Grx1: target of metal-dependent deubiquitinase activity, high-throughput mutant phenotype, PMID 26412298
- gos1 (SPAC4G8.10), SNARE protein Gos1: target of metal-dependent deubiquitinase activity, high-throughput mutant phenotype, PMID 26412298
- rpc2 (SPAC4G9.08c), DNA-directed RNA polymerase III core subunit Rpc2: target of metal-dependent deubiquitinase activity, high-throughput mutant phenotype, PMID 26412298
- SPOM_SPAC56E4.03 (SPAC56E4.03), aromatic aminotransferase: target of metal-dependent deubiquitinase activity, high-throughput mutant phenotype, PMID 26412298
- cut6 (SPAC56E4.04c), acetyl-CoA/biotin carboxylase: target of metal-dependent deubiquitinase activity, high-throughput mutant phenotype, PMID 26412298
- ura3 (SPAC57A10.12c), dihydroorotate dehydrogenase: target of metal-dependent deubiquitinase activity, high-throughput mutant phenotype, PMID 26412298
- rnf13 (SPAC57A7.09), RING finger protein: target of metal-dependent deubiquitinase activity, high-throughput mutant phenotype, PMID 26412298
- ssz1 (SPAC57A7.12), heat shock protein Ssz1: target of metal-dependent deubiquitinase activity, high-throughput mutant phenotype, PMID 26412298
- rpn9 (SPAC607.05), 19S proteasome regulatory subunit Rpn9: target of metal-dependent deubiquitinase activity, high-throughput mutant phenotype, PMID 26412298
- gmh5 (SPAC637.06), alpha-1,2-galactosyltransferase: target of metal-dependent deubiquitinase activity, high-throughput mutant phenotype, PMID 26412298
- SPOM_SPAC644.13C (SPAC644.13c), Rab GTPase-binding protein: target of metal-dependent deubiquitinase activity, high-throughput mutant phenotype, PMID 26412298
- cit1 (SPAC6C3.04), citrate synthase Cit1: target of metal-dependent deubiquitinase activity, high-throughput mutant phenotype, PMID 26412298
- fsv1 (SPAC6F12.03c), SNARE Stx8: target of metal-dependent deubiquitinase activity, high-throughput mutant phenotype, PMID 26412298
- ade3 (SPAC6F12.10c), phosphoribosylformylglycinamidine synthase Ade3: target of metal-dependent deubiquitinase activity, high-throughput mutant phenotype, PMID 26412298
- fps1 (SPAC6F12.13c), geranyltranstransferase Fps1: target of metal-dependent deubiquitinase activity, high-throughput mutant phenotype, PMID 26412298
- SPOM_SPAC6F6.11C (SPAC6F6.11c), pyridoxine-pyridoxal-pyridoxamine kinase: target of metal-dependent deubiquitinase activity, high-throughput mutant phenotype, PMID 26412298
- syb1 (SPAC6G9.11), synaptobrevin family receptor: target of metal-dependent deubiquitinase activity, high-throughput mutant phenotype, PMID 26412298
- cfr1 (SPAC6G9.12), CHS5-like protein Cfr1: target of metal-dependent deubiquitinase activity, high-throughput mutant phenotype, PMID 26412298
- slf1 (SPAC821.03c), protein Slf1: target of metal-dependent deubiquitinase activity, high-throughput mutant phenotype, PMID 26412298
- ppk15 (SPAC823.03), serine/threonine protein kinase Ppk15: target of metal-dependent deubiquitinase activity, high-throughput mutant phenotype, PMID 26412298
- sul2 (SPAC869.05c), sulfate transporter: target of metal-dependent deubiquitinase activity, high-throughput mutant phenotype, PMID 26412298
- rad24 (SPAC8E11.02c), 14-3-3 protein Rad24: target of metal-dependent deubiquitinase activity, high-throughput mutant phenotype, PMID 26412298
- SPOM_SPAC8E11.04C (SPAC8E11.04c), palmitoyl-(protein) hydrolase: target of metal-dependent deubiquitinase activity, high-throughput mutant phenotype, PMID 26412298
- pvg1 (SPAC8F11.10c), Golgi pyruvyl transferase Pvg1: target of metal-dependent deubiquitinase activity, high-throughput mutant phenotype, PMID 26412298
- SPOM_SPAC9E9.04 (SPAC9E9.04), bcap family protein: target of metal-dependent deubiquitinase activity, high-throughput mutant phenotype, PMID 26412298
- ypt2 (SPAC9E9.07c), GTPase Ypt2: target of metal-dependent deubiquitinase activity, high-throughput mutant phenotype, PMID 26412298
- plr1 (SPAC9E9.11), pyridoxal reductase Plr1: target of metal-dependent deubiquitinase activity, high-throughput mutant phenotype, PMID 26412298
- SPOM_SPAC9E9.15 (SPAC9E9.15), protein CIA30: target of metal-dependent deubiquitinase activity, high-throughput mutant phenotype, PMID 26412298
- tps3 (SPACUNK4.16c), alpha,alpha-trehalose-phosphate synthase: target of metal-dependent deubiquitinase activity, high-throughput mutant phenotype, PMID 26412298
- lys1 (SPAP7G5.04c), aminoadipate-semialdehyde dehydrogenase: target of metal-dependent deubiquitinase activity, high-throughput mutant phenotype, PMID 26412298
- gid10 (SPAP8A3.13c), Vid24 family protein: target of metal-dependent deubiquitinase activity, high-throughput mutant phenotype, PMID 26412298
- SPOM_SPAPB17E12.14C (SPAPB17E12.14c), 6-phosphofructo-2-kinase: target of metal-dependent deubiquitinase activity, high-throughput mutant phenotype, PMID 26412298
- alo1 (SPAPB1A10.12c), D-arabinono-1,4-lactone oxidase: target of metal-dependent deubiquitinase activity, high-throughput mutant phenotype, PMID 26412298
- SPOM_SPAPB1E7.08C (SPAPB1E7.08c), transporter: target of metal-dependent deubiquitinase activity, high-throughput mutant phenotype, PMID 26412298
- ogm2 (SPAPB1E7.09), protein O-mannosyltransferase Ogm2: target of metal-dependent deubiquitinase activity, high-throughput mutant phenotype, PMID 26412298
- SPOM_SPAPB24D3.08C (SPAPB24D3.08c), NADP-dependent oxidoreductase: target of metal-dependent deubiquitinase activity, high-throughput mutant phenotype, PMID 26412298
- pmc1 (SPAPB2B4.04c), P2 type calcium transporting P-type ATPase Pmc1: target of metal-dependent deubiquitinase activity, high-throughput mutant phenotype, PMID 26412298
- rpn502 (SPAPB8E5.02c), 19S proteasome regulatory subunit Rpn502: target of metal-dependent deubiquitinase activity, high-throughput mutant phenotype, PMID 26412298
- SPOM_SPBC106.03 (SPBC106.03), steroid dehydrogenase: target of metal-dependent deubiquitinase activity, high-throughput mutant phenotype, PMID 26412298
- hht3 (SPBC1105.11c), histone H3 h3.3: target of metal-dependent deubiquitinase activity, high-throughput mutant phenotype, PMID 26412298
- rpn3 (SPBC119.01), proteasome regulatory particle lid subunit RPN3: target of metal-dependent deubiquitinase activity, high-throughput mutant phenotype, PMID 26412298
- ubc4 (SPBC119.02), ubiquitin-conjugating enzyme Ubc4: target of metal-dependent deubiquitinase activity, high-throughput mutant phenotype, PMID 26412298
- cmt1 (SPBC119.03), catechol O-methyltransferase 1: target of metal-dependent deubiquitinase activity, high-throughput mutant phenotype, PMID 26412298
- ivn1 (SPBC11B10.07c), aminophospholipid translocase regulatory protein Ivn1: target of metal-dependent deubiquitinase activity, high-throughput mutant phenotype, PMID 26412298
- imp2 (SPBC11C11.02), F-BAR domain protein Imp2: target of metal-dependent deubiquitinase activity, high-throughput mutant phenotype, PMID 26412298
- rpl502 (SPBC11C11.09c), 60S ribosomal protein L5: target of metal-dependent deubiquitinase activity, high-throughput mutant phenotype, PMID 26412298
- pob1 (SPBC1289.04c), Boi family protein: target of metal-dependent deubiquitinase activity, high-throughput mutant phenotype, PMID 26412298
- SPOM_SPBC12C2.04 (SPBC12C2.04), NAD-binding dehydrogenase family protein: target of metal-dependent deubiquitinase activity, high-throughput mutant phenotype, PMID 26412298
- gfa1 (SPBC12C2.11), glutamine-fructose-6-phosphate transaminase: target of metal-dependent deubiquitinase activity, high-throughput mutant phenotype, PMID 26412298
- ptr2 (SPBC13A2.04c), PTR family peptide transporter: target of metal-dependent deubiquitinase activity, high-throughput mutant phenotype, PMID 26412298
- myo1 (SPBC146.13c), myosin I myo1: target of metal-dependent deubiquitinase activity, high-throughput mutant phenotype, PMID 26412298
- SPOM_SPBC15C4.06C (SPBC15C4.06c), ubiquitin-protein ligase E3: target of metal-dependent deubiquitinase activity, high-throughput mutant phenotype, PMID 26412298
- pgi1 (SPBC1604.05), glucose-6-phosphate isomerase: target of metal-dependent deubiquitinase activity, high-throughput mutant phenotype, PMID 26412298
- SPOM_SPBC1604.12 (SPBC1604.12), uncharacterized protein: target of metal-dependent deubiquitinase activity, high-throughput mutant phenotype, PMID 26412298
- tea2 (SPBC1604.20c), kinesin family plus-end directed microtubule motor Tea2: target of metal-dependent deubiquitinase activity, high-throughput mutant phenotype, PMID 26412298
- pho841 (SPBC1683.01), inorganic phosphate transporter Pho841: target of metal-dependent deubiquitinase activity, high-throughput mutant phenotype, PMID 26412298
- ght4 (SPBC1683.08), hexose transporter Ght4: target of metal-dependent deubiquitinase activity, high-throughput mutant phenotype, PMID 26412298
- fhn1 (SPBC1685.13), eisosome assembly protein Fhn1: target of metal-dependent deubiquitinase activity, high-throughput mutant phenotype, PMID 26412298
- SPOM_SPBC16A3.02C (SPBC16A3.02c), uncharacterized protein: target of metal-dependent deubiquitinase activity, high-throughput mutant phenotype, PMID 26412298
- vps10 (SPBC16C6.06), vacuolar protein sorting receptor vps10: target of metal-dependent deubiquitinase activity, high-throughput mutant phenotype, PMID 26412298
- ogm4 (SPBC16C6.09), ER membrane O-mannosyltransferase Ogm4: target of metal-dependent deubiquitinase activity, high-throughput mutant phenotype, PMID 26412298
- pcn1 (SPBC16D10.09), DNA polymerase delta processivity factor: target of metal-dependent deubiquitinase activity, high-throughput mutant phenotype, PMID 26412298
- SPOM_SPBC16E9.02C (SPBC16E9.02c), CUE domain protein: target of metal-dependent deubiquitinase activity, high-throughput mutant phenotype, PMID 26412298
- erg6 (SPBC16E9.05), sterol 24-C-methyltransferase Erg6: target of metal-dependent deubiquitinase activity, high-throughput mutant phenotype, PMID 26412298
- SPOM_SPBC16H5.08C (SPBC16H5.08c), ATP-binding cassette sub-family F protein: target of metal-dependent deubiquitinase activity, high-throughput mutant phenotype, PMID 26412298
- ypt1 (SPBC1703.10), GTPase Ypt1: target of metal-dependent deubiquitinase activity, high-throughput mutant phenotype, PMID 26412298
- SPOM_SPBC1703.13C (SPBC1703.13c), inorganic phosphate transporter: target of metal-dependent deubiquitinase activity, high-throughput mutant phenotype, PMID 26412298
- tea4 (SPBC1706.01), tip elongation aberrant protein Tea4: target of metal-dependent deubiquitinase activity, high-throughput mutant phenotype, PMID 26412298
- vrs1 (SPBC1709.02c), valine--tRNA (Val) ligase Vrs1/Vas1: target of metal-dependent deubiquitinase activity, high-throughput mutant phenotype, PMID 26412298
- ngl1 (SPBC1709.14), peptide N-glycanase: target of metal-dependent deubiquitinase activity, high-throughput mutant phenotype, PMID 26412298
- fol1 (SPBC1734.03), dihydropteroate synthase: target of metal-dependent deubiquitinase activity, high-throughput mutant phenotype, PMID 26412298
- nrs1 (SPBC1773.10c), asparagine--tRNA (Asn) ligase Nrs1: target of metal-dependent deubiquitinase activity, high-throughput mutant phenotype, PMID 26412298
- fim1 (SPBC1778.06c), fimbrin: target of metal-dependent deubiquitinase activity, high-throughput mutant phenotype, PMID 26412298
- pgr1 (SPBC17A3.07), glutathione reductase Pgr1;glutathione-disulfide reductase Pgr1: target of metal-dependent deubiquitinase activity, high-throughput mutant phenotype, PMID 26412298
- nep1 (SPBC17D11.01), NEDD8 protease Nep1: target of metal-dependent deubiquitinase activity, high-throughput mutant phenotype, PMID 26412298
- tif301 (SPBC17D11.05), translation initiation factor eIF3 core subunit a: target of metal-dependent deubiquitinase activity, high-throughput mutant phenotype, PMID 26412298
- rpn2 (SPBC17D11.07c), proteasome regulatory subunit Rpn2: target of metal-dependent deubiquitinase activity, high-throughput mutant phenotype, PMID 26412298
- pyr1 (SPBC17G9.11c), pyruvate carboxylase Pyr1: target of metal-dependent deubiquitinase activity, high-throughput mutant phenotype, PMID 26412298
- SPOM_SPBC18E5.01 (SPBC18E5.01), cycloisomerase 2 family protein: target of metal-dependent deubiquitinase activity, high-throughput mutant phenotype, PMID 26412298
- rpl1001 (SPBC18E5.04), 60S ribosomal protein L10: target of metal-dependent deubiquitinase activity, high-throughput mutant phenotype, PMID 26412298
- lcf1 (SPBC18H10.02), long-chain-fatty-acid-CoA ligase Lcf1: target of metal-dependent deubiquitinase activity, high-throughput mutant phenotype, PMID 26412298
- any1 (SPBC18H10.20c), arrestin-related substrate adaptor Any1: target of metal-dependent deubiquitinase activity, high-throughput mutant phenotype, PMID 26412298
- ape2 (SPBC1921.05), aminopeptidase Ape2: target of metal-dependent deubiquitinase activity, high-throughput mutant phenotype, PMID 26412298
- rcr1 (SPBC19C7.05), protein Rcr1: target of metal-dependent deubiquitinase activity, high-throughput mutant phenotype, PMID 26412298
- sac11 (SPBC19F5.03), inositol polyphosphate phosphatase: target of metal-dependent deubiquitinase activity, high-throughput mutant phenotype, PMID 26412298
- yap18 (SPBC19F8.03c), ENTH/VHS domain protein: target of metal-dependent deubiquitinase activity, high-throughput mutant phenotype, PMID 26412298
- bgs1 (SPBC19G7.05c), primary septum and spore wall linear 1,3-beta-glucan synthase catalytic subunit Bgs1: target of metal-dependent deubiquitinase activity, high-throughput mutant phenotype, PMID 26412298
- leu1 (SPBC1A4.02c), 3-isopropylmalate dehydrogenase: target of metal-dependent deubiquitinase activity, high-throughput mutant phenotype, PMID 26412298
- cct3 (SPBC1A4.08c), chaperonin-containing T-complex gamma subunit Cct3: target of metal-dependent deubiquitinase activity, high-throughput mutant phenotype, PMID 26412298
- sec13 (SPBC215.15), GATOR2-SEACAT complex/COPII-coated vesicle component/nuclear pore outer ring WD repeat protein Sec13: target of metal-dependent deubiquitinase activity, high-throughput mutant phenotype, PMID 26412298
- cct7 (SPBC25H2.12c), chaperonin-containing T-complex eta subunit Cct7: target of metal-dependent deubiquitinase activity, high-throughput mutant phenotype, PMID 26412298
- nda3 (SPBC26H8.07c), beta-1 tubulin: target of metal-dependent deubiquitinase activity, high-throughput mutant phenotype, PMID 26412298
- hmt2 (SPBC2G5.06c), sulfide-quinone oxidoreductase: target of metal-dependent deubiquitinase activity, high-throughput mutant phenotype, PMID 26412298
- bpl1 (SPBC30D10.07c), biotin-protein ligase: target of metal-dependent deubiquitinase activity, high-throughput mutant phenotype, PMID 26412298
- smi1 (SPBC30D10.17c), beta-glucan synthase adaptor protein Smi1: target of metal-dependent deubiquitinase activity, high-throughput mutant phenotype, PMID 26412298
- rtn1 (SPBC31A8.01c), reticulon Rtn1: target of metal-dependent deubiquitinase activity, high-throughput mutant phenotype, PMID 26412298
- pmr1 (SPBC31E1.02c), P-type calcium transport ATPase Pmr1: target of metal-dependent deubiquitinase activity, high-throughput mutant phenotype, PMID 26412298
- pep12 (SPBC31E1.04), SNARE Pep12: target of metal-dependent deubiquitinase activity, high-throughput mutant phenotype, PMID 26412298
- bch1 (SPBC31F10.16), ChAPs family protein: target of metal-dependent deubiquitinase activity, high-throughput mutant phenotype, PMID 26412298
- css1 (SPBC32F12.01c), inositol phosphosphingolipid phospholipase C Css1: target of metal-dependent deubiquitinase activity, high-throughput mutant phenotype, PMID 26412298
- act1 (SPBC32H8.12c), actin: target of metal-dependent deubiquitinase activity, high-throughput mutant phenotype, PMID 26412298
- mfs3 (SPBC36.03c), spermidine family transporter: target of metal-dependent deubiquitinase activity, high-throughput mutant phenotype, PMID 26412298
- SPOM_SPBC36.11 (SPBC36.11), uncharacterized protein: target of metal-dependent deubiquitinase activity, high-throughput mutant phenotype, PMID 26412298
- csr103 (SPBC365.01), sec14 family protein: target of metal-dependent deubiquitinase activity, high-throughput mutant phenotype, PMID 26412298
- vti1 (SPBC3B9.10), SNARE protein Vti1: target of metal-dependent deubiquitinase activity, high-throughput mutant phenotype, PMID 26412298
- sul1 (SPBC3H7.02), sulfate transporter: target of metal-dependent deubiquitinase activity, high-throughput mutant phenotype, PMID 26412298
- hhp1 (SPBC3H7.15), serine/threonine protein kinase (CK1 family) Hhp1: target of metal-dependent deubiquitinase activity, high-throughput mutant phenotype, PMID 26412298
- rhb1 (SPBC428.16c), Rheb GTPase Rhb1: target of metal-dependent deubiquitinase activity, high-throughput mutant phenotype, PMID 26412298
- SPBC460.02c: target of metal-dependent deubiquitinase activity, high-throughput mutant phenotype, PMID 26412298
- str1 (SPBC4F6.09), siderophore-Fe(3+) transporter Str1: target of metal-dependent deubiquitinase activity, high-throughput mutant phenotype, PMID 26412298
- arf1 (SPBC4F6.18c), ADP-ribosylation factor-like protein Arf1: target of metal-dependent deubiquitinase activity, high-throughput mutant phenotype, PMID 26412298
- anc1 (SPBC530.10c), ATP:ADP antiporter Anc1: target of metal-dependent deubiquitinase activity, high-throughput mutant phenotype, PMID 26412298
- rpl1901 (SPBC56F2.02), 60S ribosomal protein L19: target of metal-dependent deubiquitinase activity, high-throughput mutant phenotype, PMID 26412298
- ilv5 (SPBC56F2.12), acetohydroxyacid reductoisomerase: target of metal-dependent deubiquitinase activity, high-throughput mutant phenotype, PMID 26412298
- rpn7 (SPBC582.07c), proteasome regulatory particle lid subunit RPN7: target of metal-dependent deubiquitinase activity, high-throughput mutant phenotype, PMID 26412298
- erg9 (SPBC646.05c), squalene synthase Erg9: target of metal-dependent deubiquitinase activity, high-throughput mutant phenotype, PMID 26412298
- oss1 (SPBC646.08c), oxysterol binding protein: target of metal-dependent deubiquitinase activity, high-throughput mutant phenotype, PMID 26412298
- sds23 (SPBC646.13), protein sds23: target of metal-dependent deubiquitinase activity, high-throughput mutant phenotype, PMID 26412298
- rpc1 (SPBC651.08c), DNA-directed RNA polymerase III complex large subunit Rpc1: target of metal-dependent deubiquitinase activity, high-throughput mutant phenotype, PMID 26412298
- gnd1 (SPBC660.16), phosphogluconate dehydrogenase: target of metal-dependent deubiquitinase activity, high-throughput mutant phenotype, PMID 26412298
- ubp14 (SPBC6B1.06c), ubiquitin hydrolase Ubp14: target of metal-dependent deubiquitinase activity, high-throughput mutant phenotype, PMID 26412298
- npp1 (SPBC725.05c), nucleotide pyrophosphatase: target of metal-dependent deubiquitinase activity, high-throughput mutant phenotype, PMID 26412298
- ste13 (SPBC776.09), DExD/H-box ATP-dependent RNA helicase DHH1: target of metal-dependent deubiquitinase activity, high-throughput mutant phenotype, PMID 26412298
- SPOM_SPBC83.16C (SPBC83.16c), uncharacterized protein: target of metal-dependent deubiquitinase activity, high-throughput mutant phenotype, PMID 26412298
- thf1 (SPBC839.16), C1-5,6,7,8-tetrahydrofolate (THF) synthase, trifunctional enzyme Thf1: target of metal-dependent deubiquitinase activity, high-throughput mutant phenotype, PMID 26412298
- SPOM_SPBC887.17 (SPBC887.17), transmembrane transporter: target of metal-dependent deubiquitinase activity, high-throughput mutant phenotype, PMID 26412298
- irs1 (SPBC8D2.06), isoleucine--tRNA(Ile) ligase Irs1: target of metal-dependent deubiquitinase activity, high-throughput mutant phenotype, PMID 26412298
- pho84 (SPBC8E4.01c), inorganic phosphate transporter: target of metal-dependent deubiquitinase activity, high-throughput mutant phenotype, PMID 26412298
- rpa2 (SPBP23A10.07), DNA-directed RNA polymerase I core subunit Rpa2: target of metal-dependent deubiquitinase activity, high-throughput mutant phenotype, PMID 26412298
- puf2 (SPBP35G2.14), pumilio family RNA-binding protein Puf2: target of metal-dependent deubiquitinase activity, high-throughput mutant phenotype, PMID 26412298
- ppb1 (SPBP4H10.04), calcium-dependent serine/threonine protein phosphatase calcineurin catalytic subunit Ppb1: target of metal-dependent deubiquitinase activity, high-throughput mutant phenotype, PMID 26412298
- cop1 (SPBPJ4664.04), coatomer alpha subunit protein: target of metal-dependent deubiquitinase activity, high-throughput mutant phenotype, PMID 26412298
- tal1 (SPCC1020.06c), transaldolase: target of metal-dependent deubiquitinase activity, high-throughput mutant phenotype, PMID 26412298
- oca2 (SPCC1020.10), serine/threonine protein kinase Oca2: target of metal-dependent deubiquitinase activity, high-throughput mutant phenotype, PMID 26412298
- ght5 (SPCC1235.14), plasma membrane high-affinity glucose/fructose:proton symporter Ght5: target of metal-dependent deubiquitinase activity, high-throughput mutant phenotype, PMID 26412298
- ags1 (SPCC1281.01), cell wall alpha-1,3-glucan synthase Ags1: target of metal-dependent deubiquitinase activity, high-throughput mutant phenotype, PMID 26412298
- ole1 (SPCC1281.06c), acyl-coA desaturase: target of metal-dependent deubiquitinase activity, high-throughput mutant phenotype, PMID 26412298
- gst4 (SPCC1281.07c), glutathione S-transferase: target of metal-dependent deubiquitinase activity, high-throughput mutant phenotype, PMID 26412298
- gdh2 (SPCC132.04c), NAD-dependent glutamate dehydrogenase Gdh2: target of metal-dependent deubiquitinase activity, high-throughput mutant phenotype, PMID 26412298
- vtc4 (SPCC1322.14c), transporter chaperone complex subunit vtc4: target of metal-dependent deubiquitinase activity, high-throughput mutant phenotype, PMID 26412298
- yrs1 (SPCC1672.05c), tyrosine--tRNA (Tyr) ligase Yrs1: target of metal-dependent deubiquitinase activity, high-throughput mutant phenotype, PMID 26412298
- utp21 (SPCC1672.07), U3 snoRNP-associated protein Utp21: target of metal-dependent deubiquitinase activity, high-throughput mutant phenotype, PMID 26412298
- SPOM_SPCC1672.11C (SPCC1672.11c), P-type ATPase P5 type: target of metal-dependent deubiquitinase activity, high-throughput mutant phenotype, PMID 26412298
- sts5 (SPCC16C4.09), Dis3L2-like 3'-5'-exoribonuclease: target of metal-dependent deubiquitinase activity, high-throughput mutant phenotype, PMID 26412298
- ppe1 (SPCC1739.12), serine/threonine protein phosphatase PP6 catalytic subunit Ppe1: target of metal-dependent deubiquitinase activity, high-throughput mutant phenotype, PMID 26412298
- fum1 (SPCC18.18c), fumarate hydratase: target of metal-dependent deubiquitinase activity, high-throughput mutant phenotype, PMID 26412298
- pcs60 (SPCC1827.03c), acetyl-CoA ligase: target of metal-dependent deubiquitinase activity, high-throughput mutant phenotype, PMID 26412298
- bgs4 (SPCC1840.02c), cell wall and secondary septum 1,6 branched 1,3-beta-glucan synthase catalytic subunit Bgs4: target of metal-dependent deubiquitinase activity, high-throughput mutant phenotype, PMID 26412298
- bfr1 (SPCC18B5.01c), plasma membrane brefeldin A efflux transporter Bfr1: target of metal-dependent deubiquitinase activity, high-throughput mutant phenotype, PMID 26412298
- cds1 (SPCC18B5.11c), replication checkpoint kinase cds1: target of metal-dependent deubiquitinase activity, high-throughput mutant phenotype, PMID 26412298
- acs1 (SPCC191.02c), acetyl-CoA ligase: target of metal-dependent deubiquitinase activity, high-throughput mutant phenotype, PMID 26412298
- pdr16 (SPCC23B6.04c), sec14 family protein: target of metal-dependent deubiquitinase activity, high-throughput mutant phenotype, PMID 26412298
- ear1 (SPCC285.10c), SPRY domain membrane protein, specificity factor required for ubiquitination Ear1: target of metal-dependent deubiquitinase activity, high-throughput mutant phenotype, PMID 26412298
- pho843 (SPCC2H8.02), inorganic phosphate transporter: target of metal-dependent deubiquitinase activity, high-throughput mutant phenotype, PMID 26412298
- sec231 (SPCC31H12.07), COPII cargo receptor subunit Sec23a: target of metal-dependent deubiquitinase activity, high-throughput mutant phenotype, PMID 26412298
- SPOM_SPCC320.08 (SPCC320.08), transporter: target of metal-dependent deubiquitinase activity, high-throughput mutant phenotype, PMID 26412298
- ura4 (SPCC330.05c), orotidine 5'-phosphate decarboxylase Ura4: target of metal-dependent deubiquitinase activity, high-throughput mutant phenotype, PMID 26412298
- naa15 (SPCC338.07c), NatA N-acetyltransferase complex regulatory subunit Naa15: target of metal-dependent deubiquitinase activity, high-throughput mutant phenotype, PMID 26412298
- ser3 (SPCC364.07), D-3 phosphoglycerate dehydrogenase Ser3: target of metal-dependent deubiquitinase activity, high-throughput mutant phenotype, PMID 26412298
- mam301 (SPCC4B3.03c), protein Mam30: target of metal-dependent deubiquitinase activity, high-throughput mutant phenotype, PMID 26412298
- mid1 (SPCC4B3.15), anillin-related medial ring protein Mid1: target of metal-dependent deubiquitinase activity, high-throughput mutant phenotype, PMID 26412298
- SPOM_SPCC4G3.12C (SPCC4G3.12c), ubiquitin-protein ligase E3: target of metal-dependent deubiquitinase activity, high-throughput mutant phenotype, PMID 26412298
- cue1 (SPCC4G3.13c), CUE domain-containing Cue1/4 family protein: target of metal-dependent deubiquitinase activity, high-throughput mutant phenotype, PMID 26412298
- SPOM_SPCC569.06 (SPCC569.06), uncharacterized protein: target of metal-dependent deubiquitinase activity, high-throughput mutant phenotype, PMID 26412298
- SPOM_SPCC622.14 (SPCC622.14), GTPase-activating protein: target of metal-dependent deubiquitinase activity, high-throughput mutant phenotype, PMID 26412298
- eis1 (SPCC63.14), eisosome assembly protein Eis1: target of metal-dependent deubiquitinase activity, high-throughput mutant phenotype, PMID 26412298
- pmd1 (SPCC663.03), leptomycin transmembrane transporter Pmd1: target of metal-dependent deubiquitinase activity, high-throughput mutant phenotype, PMID 26412298
- put1 (SPCC70.03c), proline dehydrogenase: target of metal-dependent deubiquitinase activity, high-throughput mutant phenotype, PMID 26412298
- vps35 (SPCC777.13), retromer complex subunit Vps35: target of metal-dependent deubiquitinase activity, high-throughput mutant phenotype, PMID 26412298
- psy1 (SPCC825.03c), plasma membrane SNARE Psy1: target of metal-dependent deubiquitinase activity, high-throughput mutant phenotype, PMID 26412298
- gst2 (SPCC965.07c), glutathione S-transferase Gst2: target of metal-dependent deubiquitinase activity, high-throughput mutant phenotype, PMID 26412298
- SPOM_SPCC965.13 (SPCC965.13), pyridoxal family membrane transporter: target of metal-dependent deubiquitinase activity, high-throughput mutant phenotype, PMID 26412298
- rpl35A01 (SPCP31B10.08c), 60S ribosomal protein eL33: target of metal-dependent deubiquitinase activity, high-throughput mutant phenotype, PMID 26412298
